ursonic acid
Bos taurus, Comparative Toxicogenomics Database, MeSH C000657350

Ursonic acid results in decreased activity of protein:
- GAA (PMID 36933777)
